# PPP2R5C
Type: protein
Organism: Homo sapiens
Identifier: Q13362-3
Protein name: Serine/threonine-protein phosphatase 2A 56 kDa regulatory subunit gamma isoform

Curated causal relations that act on it:
- ATM (Serine-protein kinase ATM) up-regulates the activity of PPP2R5C by phosphorylation.
  Evidence (PMID 21460856; Homo sapiens, U2-OS cell): In the present study, we demonstrate that ataxia-telangiectasia mutated (ATM) directly phosphorylates and specifically regulates B56γ3, B56γ2 and B56δ, after DNA damage. We further show that phosphorylation of B56γ3 at Ser510 leads to an increase in B56γ3-PP2A complexes, and direction of PP2A phosphatase activity toward the substrate p53, activating its tumor-suppressive functions. we show that Ser510 phosphorylation significantly enhances the ability of B56γ3 to inhibit cell proliferation and anchorage-independent growth.